MNXR171799: reaction in the MetaNetX namespace

Reaction: FADH2 (MNXM1105762) + H(+) (MNXM1) + (+)-isomalbrancheamide B (MNXM748067) = FAD (MNXM1364149) + chloride (MNXM735978) + (+)-premalbrancheamide (MNXM748060)
Mass and charge balanced.
Compounds:
- FADH2 (MNXM1105762; chebi:58307), C27H33N9O15P2, charge -2, SMILES CC1=CC2=C(C=C1C)N(C[C@H](O)[C@H](O)[C@H](O)COP(=O)([O-])OP(=O)([O-])OC[C@H]1O[C@@H](N3C=NC4=C3N=CN=C4N)[C@H](O)[C@@H]1O)C1=C(N2)C(=O)NC(=O)N1
- H(+) (MNXM1; mnx:PROTON), H, charge 1, SMILES [H+]
- (+)-isomalbrancheamide B (MNXM748067; chebi:145678), C21H25ClN3O, charge 1, SMILES CC1(C)C2=C(C[C@@]34C[NH+]5CCC[C@]5(C[C@@H]13)C(=O)N4)C1=CC(Cl)=CC=C1N2
- FAD (MNXM1364149; chebi:57692), C27H33N9O15P2, charge 0, SMILES CC1=CC2=C(C=C1C)N(C[C@H](O)[C@H](O)[C@H](O)COP(=O)(O)OP(=O)(O)OC[C@H]1O[C@@H](N3C=NC4=C3N=CN=C4N)[C@H](O)[C@@H]1O)C1=NC(=O)NC(=O)C1=N2
- chloride (MNXM735978; chebi:17996), Cl, charge -1, SMILES [Cl-]
- (+)-premalbrancheamide (MNXM748060; chebi:145658), C21H26N3O, charge 1, SMILES CC1(C)C2=C(C[C@@]34C[NH+]5CCC[C@]5(C[C@@H]13)C(=O)N4)C1=CC=CC=C1N2

The same reaction in each source database:
- Rhea 62320: (+)-premalbrancheamide + FADH2 + chloride + O2 = (+)-isomalbrancheamide B + FAD + 2 H2O
